One subsystem of Canto-Encalada2022-FBA of simultaneous degradation of ammonia and pollutants (BioModels BIOMD0000001061), a genome-scale metabolic model of Nitrosomonas europaea: 20 reactions and 20 genes.
The model assigns no subsystems; reactions are grouped by the KEGG pathway of their KEGG reaction, so a group may be only a fragment of its pathway.

- D-Erythrose 4-phosphate + H2O + Phosphoenolpyruvate => 2-Dehydro-3-deoxy-D-arabino-heptonate 7-phosphate + Phosphate in the cytosol. 3-deoxy-D-arabino-heptulosonate 7-phosphate synthetase (EC 2.5.1.54), encoded by ALW85_RS04350.
- 2-Dehydro-3-deoxy-D-arabino-heptonate 7-phosphate => 3-Dehydroquinate + Phosphate in the cytosol. 3-dehydroquinate synthase (EC 4.2.3.4), encoded by ALW85_RS10315.
- 3-Dehydroquinate <=> 3-Dehydroshikimate + H2O in the cytosol. 3-dehydroquinate dehydratase, irreversible (EC 4.2.1.10), encoded by ALW85_RS03410.
- 3-Dehydroshikimate + H+ + NADPH <=> NADP+ + Shikimate in the cytosol. Shikimate dehydrogenase (EC 1.1.1.25, 1.1.1.282), encoded by ALW85_RS08495.
- ATP + Shikimate => ADP + H+ + Shikimate 5-phosphate in the cytosol. Shikimate kinase (EC 2.7.1.71), encoded by ALW85_RS10310.
- Phosphoenolpyruvate + Shikimate 5-phosphate <=> 5-O-(1-Carboxyvinyl)-3-phosphoshikimate + Phosphate in the cytosol. 3-phosphoshikimate 1-carboxyvinyltransferase (EC 2.5.1.19), encoded by ALW85_RS10215.
- 5-O-(1-Carboxyvinyl)-3-phosphoshikimate => Chorismate + Phosphate in the cytosol. Chorismate synthase (EC 4.2.3.5), encoded by ALW85_RS09775.
- Chorismate + L-Glutamine => Anthranilate + L-Glutamate + H+ + Pyruvate in the cytosol. Anthranilate synthase (EC 4.1.3.27), encoded by ALW85_RS00085 and ALW85_RS11225.
- Anthranilate + 5-Phospho-alpha-D-ribose 1-diphosphate => Diphosphate + N-(5-Phospho-D-ribosyl)anthranilate in the cytosol. Anthranilate phosphoribosyltransferase (EC 2.4.2.18), encoded by ALW85_RS00080.
- N-(5-Phospho-D-ribosyl)anthranilate <=> 1-(2-Carboxyphenylamino)-1-deoxy-D-ribulose 5-phosphate in the cytosol. Phosphoribosylanthranilate isomerase (irreversible) (EC 5.3.1.24), encoded by ALW85_RS03615.
- 1-(2-Carboxyphenylamino)-1-deoxy-D-ribulose 5-phosphate + H+ => C'-(3-Indolyl)-glycerol 3-phosphate + CO2 + H2O in the cytosol. Indole-3-glycerol-phosphate synthase (EC 4.1.1.48), encoded by ALW85_RS00075.
- C'-(3-Indolyl)-glycerol 3-phosphate + L-Serine => Glyceraldehyde 3-phosphate + H2O + L-Tryptophan in the cytosol. Tryptophan synthase (indoleglycerol phosphate) (EC 4.2.1.20), encoded by ALW85_RS03620 and ALW85_RS03625.
- C'-(3-Indolyl)-glycerol 3-phosphate => Glyceraldehyde 3-phosphate + Indole in the cytosol. Tryptophan synthase (indoleglycerol phosphate) (EC 4.1.2.8, 4.2.1.20), encoded by ALW85_RS03620 and ALW85_RS03625.
- Indole + L-Serine => H2O + L-Tryptophan in the cytosol. Tryptophan synthase (indole) (EC 4.2.1.122, 4.2.1.20), encoded by ALW85_RS03620 and ALW85_RS03625.
- 2-Oxoglutarate + L-Phenylalanine <=> L-Glutamate + Phenylpyruvate in the cytosol. Phenylalanine transaminase (EC 2.6.1.1, 2.6.1.5, 2.6.1.57, 2.6.1.9), encoded by ALW85_RS04105 or ALW85_RS09855 or ALW85_RS01775 or ALW85_RS03390.
- 2-Oxoglutarate + L-Tyrosine <=> 3-(4-Hydroxyphenyl)pyruvate + L-Glutamate in the cytosol. Tyrosine transaminase (EC 2.6.1.1, 2.6.1.5, 2.6.1.57, 2.6.1.9), encoded by ALW85_RS04105 or ALW85_RS03390 or ALW85_RS01775.
- Chorismate + Ammonium => Anthranilate + H+ + H2O + Pyruvate in the cytosol. Anthranilate synthase 2 (EC 4.1.3.27), encoded by ALW85_RS11225 and ALW85_RS00085.
- Chorismate => Prephenate in the cytosol. Chorismate mutase (EC 5.4.99.5), encoded by ALW85_RS01770.
- NAD+ + Prephenate => 3-(4-Hydroxyphenyl)pyruvate + CO2 + NADH in the cytosol. Prephenate dehydrogenase (EC 1.3.1.12), encoded by ALW85_RS01780.
- H+ + Prephenate => CO2 + H2O + Phenylpyruvate in the cytosol. Prephenate dehydratase (EC 4.2.1.51, 4.2.1.91), encoded by ALW85_RS01770.

Genes: ALW85_RS00080, ALW85_RS00085, ALW85_RS11225, ALW85_RS01770, ALW85_RS09775, ALW85_RS04350, ALW85_RS03410, ALW85_RS10315, ALW85_RS00075, ALW85_RS04105, ALW85_RS09855, ALW85_RS01775, ALW85_RS03390, ALW85_RS01780, ALW85_RS03615, ALW85_RS10215, ALW85_RS08495, ALW85_RS10310, ALW85_RS03620, ALW85_RS03625

Subsystem: Phenylalanine, tyrosine and tryptophan biosynthesis